Unc45a: innate immunity interactions
Curated in InnateDB. Organism: Mus musculus.

Eed physically associates with Unc45a (physical association). coimmunoprecipitation, stem cell, embryo, PMID 24457600